heme b biosynthesis I (aerobic)
Organism: Saccharomyces cerevisiae S288C
Type: Gene Ontology causal activity model

Activities in causal order:
1. uroporphyrinogen decarboxylase activity, enabled by HEM12 [automatically integrated combinatorial: GO_REF:0000123]
   hydron + uroporphyrinogen III(8-) + hydron + hydron + hydron => carbon dioxide + coproporphyrinogen III(4-) + carbon dioxide + carbon dioxide + carbon dioxide [GO_REF:0000123]
   occurs in: cytosol [PMID 2180703]
   part of: heme biosynthetic process [GO_REF:0000123]
   provides input for step 2 (HEM13 coproporphyrinogen oxidase activity) [automatically integrated combinatorial: GO_REF:0000123]

2. coproporphyrinogen oxidase activity, enabled by HEM13 [automatically integrated combinatorial: GO_REF:0000123]
   hydron + dioxygen + coproporphyrinogen III(4-) + hydron => water + carbon dioxide + protoporphyrinogen(2-) + carbon dioxide + water [GO_REF:0000123]
   occurs in: cytosol [PMID 3516695]
   part of: heme biosynthetic process [GO_REF:0000123]
   provides input for step 3 (HEM14 protoporphyrinogen oxidase activity, oxygen as acceptor) [automatically integrated combinatorial: GO_REF:0000123]

3. protoporphyrinogen oxidase activity, oxygen as acceptor, enabled by HEM14 [automatically integrated combinatorial: GO_REF:0000123]
   dioxygen + protoporphyrinogen(2-) + dioxygen + dioxygen => hydrogen peroxide + protoporphyrin(2-) + hydrogen peroxide + hydrogen peroxide [GO_REF:0000123]
   occurs in: mitochondrial inner membrane [PMID 7798202]
   part of: heme biosynthetic process [GO_REF:0000123]
   provides input for step 4 (HEM15 protoporphyrin ferrochelatase activity) [automatically integrated combinatorial: GO_REF:0000123]

4. protoporphyrin ferrochelatase activity, enabled by HEM15 [direct assay, mutant phenotype: PMID 1304908, PMID 2185242]
   iron(2+) + protoporphyrin(2-) + iron(2+) => hydron + ferroheme b + hydron [GO_REF:0000123]
   occurs in: mitochondrial inner membrane [PMID 7629135]
   part of: heme biosynthetic process [GO_REF:0000123]

Gene products: HEM12, HEM13, HEM14, HEM15